glutamine synthetase (Glutamine synthetase, glnA, UniProt P0A9C5)

Organism: Escherichia coli K-12
EC: 6.3.1.2

Reactions catalysed:
Ammonia + L-Glutamic acid + Adenosine triphosphate + Oxoglutaric acid <=> Phosphate + L-Glutamine + Adenosine diphosphate
L-Glutamic acid + Adenosine triphosphate + Ammonium => L-Glutamine + Hydrogen Ion + Adenosine diphosphate + Phosphate
Adenosine triphosphate + L-Glutamine + Ammonia => Adenosine diphosphate + Phosphate + L-Glutamine